O4-carboxymethylthymidine
Homo sapiens, Comparative Toxicogenomics Database, MeSH C000597428

Effects on cell and tissue processes:
- O4-carboxymethylthymidine results in increased DNA modification, in HEK293 Cells (PMID 28531304)
- REV3L protein affects the reaction [O4-carboxymethylthymidine results in increased DNA modification], in HEK293 Cells (PMID 28531304)
- O4-carboxymethylthymidine results in decreased DNA replication, in HEK293 Cells (PMID 28531304)
- O4-carboxymethylthymidine results in decreased translesion synthesis, in HEK293 Cells (PMID 28531304)
